microRNA: mmu-miR-1a-3p
Species: Homo sapiens
Database: miRTarBase
Content: experimentally tested microRNA to target interactions; genes are those of the organism named

Repressed targets with strong evidence (1):
- ASPH (aspartate beta-hydroxylase): Luciferase reporter assay; PMID 23723006
